Pathway figure: Signaling pathway resulting in TNFAlpha-mediated necroptosis, and specific necroptotic inhibitors targeting RIP1 and MLKL
Paper: Exploitation of necroptosis for treatment of caspase-compromised cancers. Young Sik Cho, et al. Oncol Lett. 2017 Aug;14(2):1207-1214. PMC5529905, Figure 1
Text mining of the figure suggests these Homo sapiens genes: TRADD, TRAF2, FADD, MLKL

Caption: Signaling pathway resulting in TNFα-mediated necroptosis, and specific necroptotic inhibitors targeting RIP1 and MLKL. Upon TNFα binding to its cognate receptor, TRADD, TRAF2 and RIP1 are recruited to form complex I. In the second step, bound proteins dissociate from the receptor when TNFR is engulfed into the cytosol. In turn, TRADD and RIP1 are bound to FADD and caspase 8, eventually forming the cytoplasmic complex II. In situations where caspase is compromised, RIP1 interacts with RIP3 to trigger consecutive downstream signaling events, including the recruitment of MLKL and PGAM5, which transmit cytosolic death signals to the mitochondria. Nec-1 and NSA inhibit RIP1 and MLKL, respectively, with high specificity. TNFα, tumor necrosis factor α; RIP, receptor-interacting protein kinase; MLKL, mixed lineage kinase domain-like; TRADD, TNF receptor 1-associated death domain protein; TRAF2, TNK receptor-associated factor 2; TNFR, TNFα receptor; FADD, Fas-associated death domain; PGAM5, phosphoglycerate mutase family member 5; Nec-1, necrostatin-1; NSA, necrosulfonamide.
